Organism: Escherichia coli K-12 MG1655
Source: CoryneRegNet 7

Activated targets (77):
Operon starting at b2208
  - ccmF (b2196), holocytochrome c synthase CcmF component: experimental (RegulonDB)
  - napA (b2206), periplasmic nitrate reductase subunit NapA: experimental (RegulonDB)
  - ccmB (b2200), cytochrome c maturation protein B: experimental (RegulonDB)
  - napB (b2203), periplasmic nitrate reductase cytochrome c550 protein: experimental (RegulonDB)
  - napH (b2204), ferredoxin-type protein NapH: experimental (RegulonDB)
  - ccmA (b2201), cytochrome c maturation protein A: experimental (RegulonDB)
  - napF (b2208), ferredoxin-type protein: experimental (RegulonDB)
  - napD (b2207), NapA signal peptide-binding chaperone NapD: experimental (RegulonDB)
  - ccmC (b2199), cytochrome c maturation protein C: experimental (RegulonDB)
  - napC (b2202), periplasmic nitrate reductase cytochrome c protein: experimental (RegulonDB)
  - ccmD (b2198), cytochrome c maturation protein D: experimental (RegulonDB)
  - ccmE (b2197), periplasmic heme chaperone: experimental (RegulonDB)
  - napG (b2205), ferredoxin-type protein NapG: experimental (RegulonDB)
  - ccmG (b2195), thiol:disulfide oxidoreductase CcmG: experimental (RegulonDB)
  - ccmH (b2194), holocytochrome c synthase CcmH component: experimental (RegulonDB)
Operon starting at b1938
  - fliF (b1938), flagellar basal-body MS-ring and collar protein: site CAAAGGCGCTAAATAGCA and GGTTTATTGGCGGATAG, experimental (RegulonDB)
  - fliH (b1940), flagellar biosynthesis protein FliH: experimental (RegulonDB)
  - fliI (b1941), flagellar export ATPase FliI: experimental (RegulonDB)
  - fliG (b1939), flagellar motor switch protein FliG: experimental (RegulonDB)
  - fliK (b1943), flagellar hook-length control protein: experimental (RegulonDB)
  - fliJ (b1942), flagellar biosynthesis protein FliJ: experimental (RegulonDB)
- fliE (b1937), flagellar protein FliE: site TGCTATTTAGCGCCTTTG and CTATCCGCCAATAAACC, experimental (RegulonDB)
Operon starting at b1073
  - flgH (b1079), flagellar L-ring protein: experimental (RegulonDB)
  - flgF (b1077), flagellar basal-body rod protein FlgF: experimental (RegulonDB)
  - flgB (b1073), flagellar basal-body rod protein FlgB: site CAACGGCATAAATAGCG and GCGTTTATTCCGCCGAT, experimental (RegulonDB)
  - flgE (b1076), flagellar hook protein FlgE: experimental (RegulonDB)
  - flgD (b1075), flagellar biosynthesis, initiation of hook assembly: experimental (RegulonDB)
  - flgJ (b1081), putative peptidoglycan hydrolase FlgJ: experimental (RegulonDB)
  - flgI (b1080), flagellar P-ring protein: experimental (RegulonDB)
  - flgG (b1078), flagellar basal-body rod protein FlgG: experimental (RegulonDB)
  - flgC (b1074), flagellar basal-body rod protein FlgC: experimental (RegulonDB)
Operon starting at b2713
  - hydN (b2713), putative electron transport protein HydN: experimental (RegulonDB)
  - hypF (b2712), carbamoyl--: experimental (RegulonDB)
Operon starting at b4070
  - nrfE (b4074), putative cytochrome c-type biogenesis protein NrfE: experimental (RegulonDB)
  - nrfG (b4076), putative formate-dependent nitrite reductase complex subunit NrfG: experimental (RegulonDB)
  - nrfD (b4073), putative menaquinol-cytochrome c reductase subunit NrfD: experimental (RegulonDB)
  - nrfB (b4071), periplasmic nitrite reductase penta-heme c-type cytochrome: experimental (RegulonDB)
  - nrfF (b4075), putative formate-dependent nitrite reductase complex subunit NrfF: experimental (RegulonDB)
  - nrfA (b4070), cytochrome c552 nitrite reductase: experimental (RegulonDB)
  - nrfC (b4072), putative menaquinol-cytochrome c reductase 4Fe-4S subunit: experimental (RegulonDB)
- pdeH (b3525), cyclic di-GMP phosphodiesterase PdeH: experimental (RegulonDB)
Operon starting at b2241
  - glpB (b2242), anaerobic glycerol-3-phosphate dehydrogenase subunit B: experimental (RegulonDB)
  - glpA (b2241), anaerobic glycerol-3-phosphate dehydrogenase subunit A: experimental (RegulonDB)
  - glpC (b2243), anaerobic glycerol-3-phosphate dehydrogenase subunit C: experimental (RegulonDB)
Operon starting at b0655
  - gltK (b0653), glutamate/aspartate ABC transporter membrane subunit GltK: experimental (RegulonDB)
  - gltJ (b0654), glutamate/aspartate ABC transporter membrane subunit GltJ: experimental (RegulonDB)
  - gltI (b0655), glutamate/aspartate ABC transporter periplasmic binding protein: site AAATGCCTTGAATCAGCC and GCCTATTTAGACCGTTT, experimental (RegulonDB)
  - gltL (b0652), glutamate/aspartate ABC transporter ATP binding subunit: experimental (RegulonDB)
Operon starting at b1072
  - flgA (b1072), flagellar basal body P-ring formation protein FlgA: site GTTTATTCCGCCGATAA and CAACGGCATAAATAGCG, experimental (RegulonDB)
  - flgM (b1071), anti-sigma factor for FliA (sigma(28)): experimental (RegulonDB)
  - flgN (b1070), flagellar biosynthesis protein FlgN: experimental (RegulonDB)
- ycgR (b1194), flagellar brake protein YcgR: experimental (RegulonDB)
Operon starting at b2826
  - ppdA (b2826), prepilin-type N-terminal cleavage/methylation domain-containing protein PpdA: experimental (RegulonDB)
  - ygdB (b2824), DUF2509 domain-containing protein YgdB: experimental (RegulonDB)
  - ppdC (b2823), prepilin-type N-terminal cleavage/methylation domain-containing protein PpdC: experimental (RegulonDB)
  - recC (b2822), exodeoxyribonuclease V subunit RecC: experimental (RegulonDB)
  - ppdB (b2825), prepilin-type N-terminal cleavage/methylation domain-containing protein PpdB: experimental (RegulonDB)
Operon starting at b1082
  - flgL (b1083), flagellar hook-filament junction protein 2: experimental (RegulonDB)
  - flgK (b1082), flagellar hook-filament junction protein 1: experimental (RegulonDB)
Operon starting at b1944
  - fliO (b1947), flagellar biosynthesis protein FliO: experimental (RegulonDB)
  - fliQ (b1949), flagellar biosynthesis protein FliQ: experimental (RegulonDB)
  - fliR (b1950), flagellar biosynthesis protein FliR: experimental (RegulonDB)
  - fliL (b1944), flagellar protein FliL: site TAACGTCAGAGGTAGCA and GTCTTTTCCCCGCTTTG, experimental (RegulonDB)
  - fliM (b1945), flagellar motor switch protein FliM: experimental (RegulonDB)
  - fliP (b1948), flagellar biosynthesis protein FliP: experimental (RegulonDB)
  - fliN (b1946), flagellar motor switch protein FliN: experimental (RegulonDB)
Operon starting at b1880
  - flhA (b1879), flagellar biosynthesis protein FlhA: experimental (RegulonDB)
  - flhB (b1880), flagellar biosynthesis protein FlhB: site CAATGGTTTGAGTAAGG and CGGGATTTAGGGCTTTTG, experimental (RegulonDB)
  - flhE (b1878), flagellar protein FlhE: experimental (RegulonDB)
- yecR (b1904), lipoprotein YecR: site GATGGCAAGAAATAGCG and GTCTTTTCCGGCCATTG, experimental (RegulonDB)
Operon starting at b1924
  - fliD (b1924), flagellar filament capping protein: site TAGTCGCCGAAATACTC and CCTTATTCCCGCTATTA, experimental (RegulonDB)
  - fliT (b1926), flagellar biosynthesis protein FliT: experimental (RegulonDB)
  - fliS (b1925), flagellar biosynthesis protein FliS: experimental (RegulonDB)
Operon starting at b1922
  - fliA (b1922), RNA polymerase sigma factor FliA: site TAATCGGACGATTAGTG and GGTTATTTGGGGGTTAC, experimental (RegulonDB)
  - fliZ (b1921), DNA-binding transcriptional regulator FliZ: experimental (RegulonDB)
  - tcyJ (b1920), cystine ABC transporter periplasmic binding protein: experimental (RegulonDB)
Operon starting at b2736
  - ygbK (b2737), putative 3-oxo-tetronate kinase YgbK: experimental (RegulonDB)

Repressed targets (4):
- mdh (b3236), malate dehydrogenase: experimental (RegulonDB)
Operon starting at b2150
  - mglB (b2150), D-galactose/methyl-galactoside ABC transporter periplasmic binding protein: experimental (RegulonDB)
  - mglC (b2148), D-galactose/methyl-galactoside ABC transporter membrane subunit: experimental (RegulonDB)
  - mglA (b2149), D-galactose/methyl-galactoside ABC transporter ATP binding subunit: experimental (RegulonDB)

Regulon: flhC regulon
Regulator gene: b1891, DNA-binding transcriptional dual regulator FlhC
